Organism: Mus musculus

Ligands in cell-cell communication lists:
- Allopregnanolone: listed by MEBOCOST; metabolite receptor
- GABA (made or released through Gad1+Gad2+Slc32a1): listed by NeuronChatDB; Neurotransmitter
- Nptn (Neuroplastin): listed by NicheNet v1; predicted
- Tetrahydrodeoxycorticosterone: listed by MEBOCOST; metabolite receptor
- Zinc: listed by MEBOCOST; metabolite receptor
- gamma-Aminobutyric acid: listed by MEBOCOST; metabolite receptor

Receptor: Gabra3
Protein name: Gamma-aminobutyric acid receptor subunit alpha-3